perfluorooctane sulfonic acid (part 14 of 39)
Mus musculus, Comparative Toxicogenomics Database, MeSH C076994

- [perfluorooctane sulfonic acid co-treated with Cellulose] results in increased expression of GATB mRNA (PMID 36331819)
- [perfluorooctane sulfonic acid co-treated with Inulin] results in increased expression of GATB mRNA (PMID 36331819)
- [perfluorooctane sulfonic acid co-treated with Pectins] results in increased expression of GATB mRNA (PMID 36331819)
- [perfluorooctane sulfonic acid co-treated with Pectins] results in decreased expression of GATM mRNA (PMID 36331819)
- [perfluorooctane sulfonic acid co-treated with Cellulose] results in decreased expression of GBA2 mRNA (PMID 36331819)
- [perfluorooctane sulfonic acid co-treated with Cellulose] results in increased expression of GBE1 mRNA (PMID 36331819)
- [perfluorooctane sulfonic acid co-treated with Inulin] results in increased expression of GBE1 mRNA (PMID 36331819)
- [perfluorooctane sulfonic acid co-treated with Pectins] results in increased expression of GBE1 mRNA (PMID 36331819)
- [perfluorooctane sulfonic acid co-treated with Cellulose] results in decreased expression of GBF1 mRNA (PMID 36331819)
- [perfluorooctane sulfonic acid co-treated with Pectins] results in decreased expression of GBF1 mRNA (PMID 36331819)
- [perfluorooctane sulfonic acid co-treated with Inulin] results in increased expression of GBP2B mRNA (PMID 36331819)
- [perfluorooctane sulfonic acid co-treated with Inulin] results in decreased expression of GBP3 mRNA (PMID 36331819)
- [perfluorooctane sulfonic acid co-treated with Pectins] results in decreased expression of GBP3 mRNA (PMID 36331819)
- [perfluorooctane sulfonic acid co-treated with Pectins] results in decreased expression of GC mRNA (PMID 36331819)
- [perfluorooctane sulfonic acid co-treated with Pectins] results in decreased expression of GCC1 mRNA (PMID 36331819)
- [perfluorooctane sulfonic acid co-treated with Inulin] results in increased expression of GCDH mRNA (PMID 36331819)
- [perfluorooctane sulfonic acid co-treated with Cellulose] results in decreased expression of GCGR mRNA (PMID 36331819)
- [perfluorooctane sulfonic acid co-treated with Cellulose] results in increased expression of GCH1 mRNA (PMID 36331819)
- [perfluorooctane sulfonic acid co-treated with Inulin] results in increased expression of GCH1 mRNA (PMID 36331819)
- [perfluorooctane sulfonic acid co-treated with Inulin] results in increased expression of GCHFR mRNA (PMID 36331819)
- [perfluorooctane sulfonic acid co-treated with Pectins] results in increased expression of GCHFR mRNA (PMID 36331819)
- [perfluorooctane sulfonic acid co-treated with Inulin] results in decreased expression of GCK mRNA (PMID 36331819)
- [Dietary Fats co-treated with perfluorooctane sulfonic acid] results in increased expression of GCLC mRNA (PMID 32979393)
- [perfluorooctane sulfonic acid co-treated with Cellulose] results in increased expression of GCLC mRNA (PMID 36331819)
- [perfluorooctane sulfonic acid co-treated with Dietary Fats co-treated with Dietary Carbohydrates] results in increased expression of GCLC mRNA (PMID 32991729)
- [perfluorooctane sulfonic acid co-treated with Cellulose] results in decreased expression of GCN1L1 mRNA (PMID 36331819)
- [perfluorooctane sulfonic acid co-treated with Pectins] results in decreased expression of GCN1L1 mRNA (PMID 36331819)
- [perfluorooctane sulfonic acid co-treated with Inulin] results in decreased expression of GCNT2 mRNA (PMID 36331819)
- [perfluorooctane sulfonic acid co-treated with Cellulose] results in decreased expression of GCNT4 mRNA (PMID 36331819)
- [perfluorooctane sulfonic acid co-treated with Pectins] results in decreased expression of GCNT4 mRNA (PMID 36331819)
- [perfluorooctane sulfonic acid co-treated with Inulin] results in increased expression of GDA mRNA (PMID 36331819)
- [perfluorooctane sulfonic acid co-treated with Pectins] results in increased expression of GDA mRNA (PMID 36331819)
- [perfluorooctane sulfonic acid co-treated with Inulin] results in decreased expression of GDAP2 mRNA (PMID 36331819)
- [perfluorooctane sulfonic acid co-treated with Cellulose] results in decreased expression of GDE1 mRNA (PMID 36331819)
- [perfluorooctane sulfonic acid co-treated with Inulin] results in decreased expression of GDF10 mRNA (PMID 36331819)
- [perfluorooctane sulfonic acid co-treated with Cellulose] results in increased expression of GDF15 mRNA (PMID 36331819)
- [perfluorooctane sulfonic acid co-treated with Inulin] results in increased expression of GDF15 mRNA (PMID 36331819)
- [perfluorooctane sulfonic acid co-treated with Pectins] results in increased expression of GDF15 mRNA (PMID 36331819)
- [perfluorooctane sulfonic acid co-treated with Inulin] results in decreased expression of GDF2 mRNA (PMID 36331819)
- [perfluorooctane sulfonic acid co-treated with Pectins] results in decreased expression of GDF2 mRNA (PMID 36331819)
- [perfluorooctane sulfonic acid co-treated with Inulin] results in decreased expression of GDF3 mRNA (PMID 36331819)
- [perfluorooctane sulfonic acid co-treated with Inulin] results in decreased expression of GDF6 mRNA (PMID 36331819)
- [perfluorooctane sulfonic acid co-treated with Inulin] results in decreased expression of GEM mRNA (PMID 36331819)
- [perfluorooctane sulfonic acid co-treated with Pectins] results in decreased expression of GEMIN5 mRNA (PMID 36331819)
- [perfluorooctane sulfonic acid co-treated with Cellulose] results in increased expression of GET3 mRNA (PMID 36331819)
- [perfluorooctane sulfonic acid co-treated with Cellulose] results in increased expression of GET4 mRNA (PMID 36331819)
- [perfluorooctane sulfonic acid co-treated with Cellulose] results in decreased expression of GFOD2 mRNA (PMID 36331819)
- [perfluorooctane sulfonic acid co-treated with Pectins] results in decreased expression of GFOD2 mRNA (PMID 36331819)
- [perfluorooctane sulfonic acid co-treated with Cellulose] results in decreased expression of GFRA1 mRNA (PMID 36331819)
- [perfluorooctane sulfonic acid co-treated with Inulin] results in decreased expression of GFRA1 mRNA (PMID 36331819)
- [perfluorooctane sulfonic acid co-treated with Cellulose] results in increased expression of GFRA2 mRNA (PMID 36331819)
- [perfluorooctane sulfonic acid co-treated with Cellulose] results in decreased expression of GGACT mRNA (PMID 36331819)
- [perfluorooctane sulfonic acid co-treated with Cellulose] results in increased expression of GGCT mRNA (PMID 36331819)
- [perfluorooctane sulfonic acid co-treated with Pectins] results in increased expression of GGCT mRNA (PMID 36331819)
- [perfluorooctane sulfonic acid co-treated with Cellulose] results in increased expression of GGCX mRNA (PMID 36331819)
- [perfluorooctane sulfonic acid co-treated with Inulin] results in increased expression of GGCX mRNA (PMID 36331819)
- [perfluorooctane sulfonic acid co-treated with Cellulose] results in increased expression of GGT1 mRNA (PMID 36331819)
- [perfluorooctane sulfonic acid co-treated with Inulin] results in decreased expression of GGT5 mRNA (PMID 36331819)
- [perfluorooctane sulfonic acid co-treated with Cellulose] results in increased expression of GGT6 mRNA (PMID 36331819)
- [perfluorooctane sulfonic acid co-treated with Inulin] results in increased expression of GGT6 mRNA (PMID 36331819)
- [perfluorooctane sulfonic acid co-treated with Pectins] results in increased expression of GGT6 mRNA (PMID 36331819)
- [perfluorooctane sulfonic acid co-treated with Cellulose] results in increased expression of GHDC mRNA (PMID 36331819)
- [perfluorooctane sulfonic acid co-treated with Inulin] results in increased expression of GHDC mRNA (PMID 36331819)
- [perfluorooctane sulfonic acid co-treated with Pectins] results in increased expression of GHDC mRNA (PMID 36331819)
- [perfluorooctane sulfonic acid co-treated with Cellulose] results in increased expression of GHITM mRNA (PMID 36331819)
- [perfluorooctane sulfonic acid co-treated with Inulin] results in increased expression of GHITM mRNA (PMID 36331819)
- [perfluorooctane sulfonic acid co-treated with Pectins] results in increased expression of GHITM mRNA (PMID 36331819)
- [perfluorooctane sulfonic acid co-treated with Cellulose] results in decreased expression of GHR mRNA (PMID 36331819)
- [perfluorooctane sulfonic acid co-treated with Pectins] results in decreased expression of GHR mRNA (PMID 36331819)
- [perfluorooctane sulfonic acid co-treated with Cellulose] results in decreased expression of GIGYF1 mRNA (PMID 36331819)
- [perfluorooctane sulfonic acid co-treated with Inulin] results in decreased expression of GIGYF2 mRNA (PMID 36331819)
- [perfluorooctane sulfonic acid co-treated with Pectins] results in decreased expression of GIGYF2 mRNA (PMID 36331819)
- [perfluorooctane sulfonic acid co-treated with Pectins] results in decreased expression of GIMAP4 mRNA (PMID 36331819)
- [perfluorooctane sulfonic acid co-treated with Cellulose] results in decreased expression of GIMAP9 mRNA (PMID 36331819)
- [perfluorooctane sulfonic acid co-treated with Cellulose] results in increased expression of GINM1 mRNA (PMID 36331819)
- [perfluorooctane sulfonic acid co-treated with Cellulose] results in increased expression of GINS2 mRNA (PMID 36331819)
- [perfluorooctane sulfonic acid co-treated with Cellulose] results in increased expression of GINS3 mRNA (PMID 36331819)
- [perfluorooctane sulfonic acid co-treated with Cellulose] results in increased expression of GIPC1 mRNA (PMID 36331819)
- [perfluorooctane sulfonic acid co-treated with Cellulose] results in increased expression of GIPC2 mRNA (PMID 36331819)
- [perfluorooctane sulfonic acid co-treated with Pectins] results in increased expression of GIPC2 mRNA (PMID 36331819)
- Matrix Metalloproteinase Inhibitors inhibits the reaction [perfluorooctane sulfonic acid results in decreased expression of GJA1 protein] (PMID 27818224)
- [perfluorooctane sulfonic acid co-treated with Inulin] results in decreased expression of GJA1 mRNA (PMID 36331819)
- perfluorooctane sulfonic acid results in decreased expression of and results in decreased phosphorylation of GJA1 protein (PMID 23761298)
- SB 203580 inhibits the reaction [perfluorooctane sulfonic acid results in decreased expression of and results in decreased phosphorylation of GJA1 protein] (PMID 23761298)
- SB 203580 inhibits the reaction [perfluorooctane sulfonic acid results in decreased expression of GJA1 protein] (PMID 27818224)
- [perfluorooctane sulfonic acid co-treated with Inulin] results in decreased expression of GJB2 mRNA (PMID 36331819)
- [perfluorooctane sulfonic acid co-treated with Pectins] results in decreased expression of GJB2 mRNA (PMID 36331819)
- [perfluorooctane sulfonic acid co-treated with Cellulose] results in decreased expression of GJC3 mRNA (PMID 36331819)
- [perfluorooctane sulfonic acid co-treated with Cellulose] results in decreased expression of GK mRNA (PMID 36331819)
- [perfluorooctane sulfonic acid co-treated with Inulin] results in decreased expression of GK mRNA (PMID 36331819)
- [perfluorooctane sulfonic acid co-treated with Pectins] results in decreased expression of GK mRNA (PMID 36331819)
- [perfluorooctane sulfonic acid co-treated with Cellulose] results in decreased expression of GLCCI1 mRNA (PMID 36331819)
- [perfluorooctane sulfonic acid co-treated with Cellulose] results in decreased expression of GLCE mRNA (PMID 36331819)
- [perfluorooctane sulfonic acid co-treated with Pectins] results in decreased expression of GLCE mRNA (PMID 36331819)
- [perfluorooctane sulfonic acid co-treated with Inulin] results in decreased expression of GLDN mRNA (PMID 36331819)
- [perfluorooctane sulfonic acid co-treated with Inulin] results in decreased expression of GLIPR1 mRNA (PMID 36331819)
- [perfluorooctane sulfonic acid co-treated with Inulin] results in decreased expression of GLIS3 mRNA (PMID 36331819)
- [perfluorooctane sulfonic acid co-treated with Inulin] results in increased expression of GLO1 mRNA (PMID 36331819)
- [perfluorooctane sulfonic acid co-treated with Pectins] results in decreased expression of GLO1 mRNA (PMID 36331819)
- [perfluorooctane sulfonic acid co-treated with Cellulose] results in decreased expression of GLOD5 mRNA (PMID 36331819)
- [perfluorooctane sulfonic acid co-treated with Cellulose] results in decreased expression of GLP2R mRNA (PMID 36331819)
- [perfluorooctane sulfonic acid co-treated with Cellulose] results in increased expression of GLRX mRNA (PMID 36331819)
- [perfluorooctane sulfonic acid co-treated with Inulin] results in increased expression of GLRX mRNA (PMID 36331819)
- [perfluorooctane sulfonic acid co-treated with Cellulose] results in increased expression of GLRX3 mRNA (PMID 36331819)
- [perfluorooctane sulfonic acid co-treated with Inulin] results in increased expression of GLRX3 mRNA (PMID 36331819)
- [perfluorooctane sulfonic acid co-treated with Pectins] results in increased expression of GLRX3 mRNA (PMID 36331819)
- [perfluorooctane sulfonic acid co-treated with Cellulose] results in increased expression of GLRX5 mRNA (PMID 36331819)
- [perfluorooctane sulfonic acid co-treated with Cellulose] results in decreased expression of GLS2 mRNA (PMID 36331819)
- [perfluorooctane sulfonic acid co-treated with Inulin] results in decreased expression of GLS2 mRNA (PMID 36331819)
- [perfluorooctane sulfonic acid co-treated with Pectins] results in decreased expression of GLS2 mRNA (PMID 36331819)
- [perfluorooctane sulfonic acid co-treated with Cellulose] results in decreased expression of GLT28D2 mRNA (PMID 36331819)
- [perfluorooctane sulfonic acid co-treated with Inulin] results in decreased expression of GLT28D2 mRNA (PMID 36331819)
- [perfluorooctane sulfonic acid co-treated with Pectins] results in decreased expression of GLT28D2 mRNA (PMID 36331819)
- [perfluorooctane sulfonic acid co-treated with Cellulose] results in increased expression of GLTP mRNA (PMID 36331819)
- [perfluorooctane sulfonic acid co-treated with Cellulose] results in decreased expression of GLUD1 mRNA (PMID 36331819)
- [perfluorooctane sulfonic acid co-treated with Cellulose] results in decreased expression of GLUL mRNA (PMID 36331819)
- [perfluorooctane sulfonic acid co-treated with Pectins] results in decreased expression of GLUL mRNA (PMID 36331819)
- [perfluorooctane sulfonic acid co-treated with Cellulose] results in decreased expression of GLYCTK mRNA (PMID 36331819)
- [perfluorooctane sulfonic acid co-treated with Inulin] results in decreased expression of GLYCTK mRNA (PMID 36331819)
- [perfluorooctane sulfonic acid co-treated with Pectins] results in decreased expression of GLYCTK mRNA (PMID 36331819)
- [perfluorooctane sulfonic acid co-treated with Cellulose] results in decreased expression of GLYR1 mRNA (PMID 36331819)
- [perfluorooctane sulfonic acid co-treated with Inulin] results in decreased expression of GMEB2 mRNA (PMID 36331819)
- [perfluorooctane sulfonic acid co-treated with Cellulose] results in increased expression of GMFB mRNA (PMID 36331819)
- [perfluorooctane sulfonic acid co-treated with Cellulose] results in increased expression of GMNN mRNA (PMID 36331819)
- [perfluorooctane sulfonic acid co-treated with Inulin] results in increased expression of GMNN mRNA (PMID 36331819)
- [perfluorooctane sulfonic acid co-treated with Pectins] results in increased expression of GMNN mRNA (PMID 36331819)
- [perfluorooctane sulfonic acid co-treated with Pectins] results in increased expression of GNA11 mRNA (PMID 36331819)
- [perfluorooctane sulfonic acid co-treated with Inulin] results in increased expression of GNA12 mRNA (PMID 36331819)
- [perfluorooctane sulfonic acid co-treated with Inulin] results in increased expression of GNAI1 mRNA (PMID 36331819)
- [perfluorooctane sulfonic acid co-treated with Pectins] results in increased expression of GNAI1 mRNA (PMID 36331819)
- [perfluorooctane sulfonic acid co-treated with Cellulose] results in increased expression of GNAI2 mRNA (PMID 36331819)
- [perfluorooctane sulfonic acid co-treated with Cellulose] results in decreased expression of GNAL mRNA (PMID 36331819)
- [perfluorooctane sulfonic acid co-treated with Inulin] results in decreased expression of GNAL mRNA (PMID 36331819)
- [perfluorooctane sulfonic acid co-treated with Cellulose] results in increased expression of GNAS mRNA (PMID 36331819)
- [perfluorooctane sulfonic acid co-treated with Cellulose] results in decreased expression of GNAT1 mRNA (PMID 36331819)
- [perfluorooctane sulfonic acid co-treated with Inulin] results in decreased expression of GNAT1 mRNA (PMID 36331819)
- [perfluorooctane sulfonic acid co-treated with Pectins] results in decreased expression of GNAT1 mRNA (PMID 36331819)
- [perfluorooctane sulfonic acid co-treated with Cellulose] results in increased expression of GNB1 mRNA (PMID 36331819)
- [perfluorooctane sulfonic acid co-treated with Cellulose] results in increased expression of GNG12 mRNA (PMID 36331819)
- [perfluorooctane sulfonic acid co-treated with Cellulose] results in increased expression of GNG5 mRNA (PMID 36331819)
- [perfluorooctane sulfonic acid co-treated with Cellulose] results in increased expression of GNL2 mRNA (PMID 36331819)
- [perfluorooctane sulfonic acid co-treated with Cellulose] results in increased expression of GNL3 mRNA (PMID 36331819)
- [perfluorooctane sulfonic acid co-treated with Inulin] results in increased expression of GNL3 mRNA (PMID 36331819)
- [perfluorooctane sulfonic acid co-treated with Cellulose] results in decreased expression of GNMT mRNA (PMID 36331819)
- [perfluorooctane sulfonic acid co-treated with Cellulose] results in increased expression of GNPDA1 mRNA (PMID 36331819)
- [perfluorooctane sulfonic acid co-treated with Inulin] results in increased expression of GNPDA1 mRNA (PMID 36331819)
- Estrogens inhibits the reaction [perfluorooctane sulfonic acid results in decreased expression of GNRH1 protein] (PMID 26358002)
- [perfluorooctane sulfonic acid co-treated with Cellulose] results in decreased expression of GNS mRNA (PMID 36331819)
- [perfluorooctane sulfonic acid co-treated with Pectins] results in decreased expression of GNS mRNA (PMID 36331819)
- [perfluorooctane sulfonic acid co-treated with Cellulose] results in decreased expression of GOLGA2 mRNA (PMID 36331819)
- [perfluorooctane sulfonic acid co-treated with Inulin] results in decreased expression of GOLGA2 mRNA (PMID 36331819)
- [perfluorooctane sulfonic acid co-treated with Cellulose] results in decreased expression of GOLGA4 mRNA (PMID 36331819)
- [perfluorooctane sulfonic acid co-treated with Inulin] results in decreased expression of GOLGA4 mRNA (PMID 36331819)
- [perfluorooctane sulfonic acid co-treated with Pectins] results in decreased expression of GOLGA4 mRNA (PMID 36331819)
- [perfluorooctane sulfonic acid co-treated with Inulin] results in increased expression of GOLGA7 mRNA (PMID 36331819)
- [perfluorooctane sulfonic acid co-treated with Cellulose] results in increased expression of GOLIM4 mRNA (PMID 36331819)
- [perfluorooctane sulfonic acid co-treated with Pectins] results in increased expression of GOLIM4 mRNA (PMID 36331819)
- [perfluorooctane sulfonic acid co-treated with Inulin] results in decreased expression of GOLM1 mRNA (PMID 36331819)
- [perfluorooctane sulfonic acid co-treated with Cellulose] results in decreased expression of GOLT1A mRNA (PMID 36331819)
- [perfluorooctane sulfonic acid co-treated with Inulin] results in decreased expression of GOLT1A mRNA (PMID 36331819)
- [perfluorooctane sulfonic acid co-treated with Cellulose] results in decreased expression of GOPC mRNA (PMID 36331819)
- [perfluorooctane sulfonic acid co-treated with Cellulose] results in increased expression of GORASP1 mRNA (PMID 36331819)
- [perfluorooctane sulfonic acid co-treated with Inulin] results in increased expression of GORASP1 mRNA (PMID 36331819)
- [perfluorooctane sulfonic acid co-treated with Pectins] results in increased expression of GORASP1 mRNA (PMID 36331819)
- [perfluorooctane sulfonic acid co-treated with Cellulose] results in decreased expression of GOT1 mRNA (PMID 36331819)
- [perfluorooctane sulfonic acid co-treated with Inulin] results in decreased expression of GOT1 mRNA (PMID 36331819)
- [perfluorooctane sulfonic acid co-treated with Cellulose] results in decreased expression of GPAA1 mRNA (PMID 36331819)
- [perfluorooctane sulfonic acid co-treated with Inulin] results in decreased expression of GPAA1 mRNA (PMID 36331819)
- [perfluorooctane sulfonic acid co-treated with Cellulose] results in decreased expression of GPAM mRNA (PMID 36331819)
- [perfluorooctane sulfonic acid co-treated with Pectins] results in decreased expression of GPANK1 mRNA (PMID 36331819)
- [perfluorooctane sulfonic acid co-treated with Cellulose] results in increased expression of GPAT3 mRNA (PMID 36331819)
- [perfluorooctane sulfonic acid co-treated with Inulin] results in increased expression of GPAT3 mRNA (PMID 36331819)
- [perfluorooctane sulfonic acid co-treated with Pectins] results in increased expression of GPAT3 mRNA (PMID 36331819)
- [perfluorooctane sulfonic acid co-treated with Cellulose] results in decreased expression of GPAT4 mRNA (PMID 36331819)
- [perfluorooctane sulfonic acid co-treated with Cellulose] results in increased expression of GPATCH1 mRNA (PMID 36331819)
- [perfluorooctane sulfonic acid co-treated with Inulin] results in increased expression of GPATCH1 mRNA (PMID 36331819)
- [perfluorooctane sulfonic acid co-treated with Cellulose] results in decreased expression of GPATCH2L mRNA (PMID 36331819)
- [perfluorooctane sulfonic acid co-treated with Cellulose] results in increased expression of GPATCH4 mRNA (PMID 36331819)
- [perfluorooctane sulfonic acid co-treated with Inulin] results in increased expression of GPATCH4 mRNA (PMID 36331819)
- [perfluorooctane sulfonic acid co-treated with Cellulose] results in decreased expression of GPC1 mRNA (PMID 36331819)
- [perfluorooctane sulfonic acid co-treated with Inulin] results in decreased expression of GPC1 mRNA (PMID 36331819)
- [perfluorooctane sulfonic acid co-treated with Pectins] results in decreased expression of GPC1 mRNA (PMID 36331819)
- [perfluorooctane sulfonic acid co-treated with Cellulose] results in decreased expression of GPC4 mRNA (PMID 36331819)
- [perfluorooctane sulfonic acid co-treated with Inulin] results in decreased expression of GPC4 mRNA (PMID 36331819)
- [perfluorooctane sulfonic acid co-treated with Pectins] results in decreased expression of GPC4 mRNA (PMID 36331819)
- [perfluorooctane sulfonic acid co-treated with Cellulose] results in increased expression of GPC6 mRNA (PMID 36331819)
- [perfluorooctane sulfonic acid co-treated with Cellulose] results in decreased expression of GPD1 mRNA (PMID 36331819)
- [perfluorooctane sulfonic acid co-treated with Pectins] results in decreased expression of GPD1 mRNA (PMID 36331819)
- [perfluorooctane sulfonic acid co-treated with Cellulose] results in decreased expression of GPD2 mRNA (PMID 36331819)
- [perfluorooctane sulfonic acid co-treated with Inulin] results in decreased expression of GPD2 mRNA (PMID 36331819)
- [perfluorooctane sulfonic acid co-treated with Pectins] results in decreased expression of GPD2 mRNA (PMID 36331819)
- [perfluorooctane sulfonic acid co-treated with Cellulose] results in increased expression of GPI1 mRNA (PMID 36331819)
- [perfluorooctane sulfonic acid co-treated with Pectins] results in increased expression of GPI1 mRNA (PMID 36331819)
- [perfluorooctane sulfonic acid co-treated with Cellulose] results in increased expression of GPIHBP1 mRNA (PMID 36331819)
- [perfluorooctane sulfonic acid co-treated with Cellulose] results in decreased expression of GPKOW mRNA (PMID 36331819)
- [perfluorooctane sulfonic acid co-treated with Pectins] results in decreased expression of GPKOW mRNA (PMID 36331819)
- [perfluorooctane sulfonic acid co-treated with Cellulose] results in decreased expression of GPLD1 mRNA (PMID 36331819)
- [perfluorooctane sulfonic acid co-treated with Cellulose] results in increased expression of GPNMB mRNA (PMID 36331819)
- [perfluorooctane sulfonic acid co-treated with Pectins] results in increased expression of GPNMB mRNA (PMID 36331819)
- [perfluorooctane sulfonic acid co-treated with Inulin] results in decreased expression of GPR107 mRNA (PMID 36331819)
- [perfluorooctane sulfonic acid co-treated with Cellulose] results in decreased expression of GPR137 mRNA (PMID 36331819)
- [perfluorooctane sulfonic acid co-treated with Cellulose] results in decreased expression of GPR146 mRNA (PMID 36331819)
- [perfluorooctane sulfonic acid co-treated with Cellulose] results in increased expression of GPR155 mRNA (PMID 36331819)
- [perfluorooctane sulfonic acid co-treated with Inulin] results in increased expression of GPR155 mRNA (PMID 36331819)
- [perfluorooctane sulfonic acid co-treated with Pectins] results in increased expression of GPR155 mRNA (PMID 36331819)
- [perfluorooctane sulfonic acid co-treated with Inulin] results in increased expression of GPR157 mRNA (PMID 36331819)
- [perfluorooctane sulfonic acid co-treated with Pectins] results in increased expression of GPR157 mRNA (PMID 36331819)
- [perfluorooctane sulfonic acid co-treated with Cellulose] results in decreased expression of GPR162 mRNA (PMID 36331819)
- [perfluorooctane sulfonic acid co-treated with Pectins] results in decreased expression of GPR162 mRNA (PMID 36331819)
- [perfluorooctane sulfonic acid co-treated with Cellulose] results in increased expression of GPR171 mRNA (PMID 36331819)
- [perfluorooctane sulfonic acid co-treated with Cellulose] results in decreased expression of GPR180 mRNA (PMID 36331819)
- [perfluorooctane sulfonic acid co-treated with Cellulose] results in increased expression of GPR182 mRNA (PMID 36331819)
- [perfluorooctane sulfonic acid co-treated with Cellulose] results in increased expression of GPR55 mRNA (PMID 36331819)
- [perfluorooctane sulfonic acid co-treated with Cellulose] results in increased expression of GPR89 mRNA (PMID 36331819)
- [perfluorooctane sulfonic acid co-treated with Inulin] results in increased expression of GPR89 mRNA (PMID 36331819)
- [perfluorooctane sulfonic acid co-treated with Cellulose] results in increased expression of GPRC5A mRNA (PMID 36331819)
- [perfluorooctane sulfonic acid co-treated with Pectins] results in increased expression of GPRC5B mRNA (PMID 36331819)
- [perfluorooctane sulfonic acid co-treated with Pectins] results in decreased expression of GPRIN3 mRNA (PMID 36331819)
- [3,4,5,3',4'-pentachlorobiphenyl co-treated with perfluorooctane sulfonic acid] results in increased activity of GPT protein (PMID 33096110)
- [Dietary Fats co-treated with perfluorooctane sulfonic acid] results in increased expression of GPT protein (PMID 35999056)
- Dietary Fats inhibits the reaction [perfluorooctane sulfonic acid results in increased expression of GPT protein] (PMID 34464680)
- [perfluorooctane sulfonic acid co-treated with Cellulose] results in increased expression of GPT mRNA (PMID 36331819)
- [perfluorooctane sulfonic acid co-treated with Dietary Fats] results in increased expression of GPT protein (PMID 34464680)
- perfluorooctane sulfonic acid inhibits the reaction [Dietary Fats results in increased expression of GPT protein] (PMID 34464680)
- perfluorooctane sulfonic acid promotes the reaction [Ethanol results in increased secretion of GPT protein] (PMID 40347464)
- [perfluorooctanoic acid co-treated with perfluorooctane sulfonic acid co-treated with perfluorohexanesulfonic acid] inhibits the reaction [Dietary Fats results in increased expression of GPT protein] (PMID 34464680)
- Cannabidiol inhibits the reaction [perfluorooctane sulfonic acid results in decreased expression of and results in decreased activity of GPX1 protein] (PMID 36988283)
- perfluorooctane sulfonic acid results in decreased expression of and results in decreased activity of GPX1 protein (PMID 36988283)
- [perfluorooctane sulfonic acid co-treated with Cellulose] results in increased expression of GPX2 mRNA (PMID 36331819)
- [perfluorooctane sulfonic acid co-treated with Pectins] results in increased expression of GPX2 mRNA (PMID 36331819)
- [perfluorooctane sulfonic acid co-treated with Cellulose] results in increased expression of GPX3 mRNA (PMID 36331819)
- [perfluorooctane sulfonic acid co-treated with Inulin] results in decreased expression of GPX3 mRNA (PMID 36331819)
- [perfluorooctane sulfonic acid co-treated with Cellulose] results in increased expression of GPX4 mRNA (PMID 36331819)
- [perfluorooctane sulfonic acid co-treated with Inulin] results in increased expression of GPX4 mRNA (PMID 36331819)
- [perfluorooctane sulfonic acid co-treated with Pectins] results in increased expression of GPX4 mRNA (PMID 36331819)
- [perfluorooctane sulfonic acid co-treated with Cellulose] results in increased expression of GPX4-PS2 mRNA (PMID 36331819)
- [perfluorooctane sulfonic acid co-treated with Inulin] results in increased expression of GPX4-PS2 mRNA (PMID 36331819)
- [perfluorooctane sulfonic acid co-treated with Pectins] results in increased expression of GPX4-PS2 mRNA (PMID 36331819)
- [perfluorooctane sulfonic acid co-treated with Cellulose] results in decreased expression of GPX6 mRNA (PMID 36331819)
- [perfluorooctane sulfonic acid co-treated with Cellulose] results in increased expression of GPX7 mRNA (PMID 36331819)
